A biotransformation pathway from the EAWAG-BBD package
Fluorinated hydrocarbons are most commonly used in herbicides, fungicides, and pharmaceuticals. A study dedicated to the isolation and characterization of aromatic compound degrading microbes found 4-fluorobenzoate in freshwater sediment and sewage in concentrations of 50-500 ppm (Horowitz, et al. (1982) Dev Ind Microbiol 23:435-44). Toxicology information is limited for this particular compound but studies on other more common halobenzenes have shown toxicity in high doses. Knowledge of fluorobenzoate metabolism is relatively sparse in comparison to other halobenzoates. Fluorinated organic compounds, such as 4-fluorobenzoate, are more resistant to microbial degradation than other halogenated compounds due to unusual carbon-fluorine bond properties ([http://www.ncbi.nlm.nih.gov/pubmed/12805763|Giesy et al., 2001]). Aerobic metabolism of 4-fluorobenzoate is initiated by an oxygen-dependent ring cleavage in B. cepacia , Pseudomonas sp. B13, A. eutrophus JMP134 and A. eutrophus 335. Cycloisomerization of 3-fluoro-cis,cis-muconate with the addition of a proton yields 4-fluoromuconolactone as the sole major product. Lactone hydrolysis preceeds a secondary dehalogenation reaction and the resulting product enters intermediary metabolism through the TCA cycle ([http://www.ncbi.nlm.nih.gov/pubmed/2394680|Schlomann et al., 1990]). In contrast to chloride and bromide elimination through a carbanionic intermediate ([http://www.ncbi.nlm.nih.gov/pubmed/16345496|Schreiber et al., 1980]), defluorination is not coupled to cycloisomerization and dienelactone formation is negligible ([http://www.ncbi.nlm.nih.gov/pubmed/2394680|Schlomann et al., 1990]). 4-Fluorobenzoate is anaerobically degraded by Aureobacterium sp. strain RHO25. Coenzyme A ligation and dehalogenation yields 4-hydroxybenzoyl-CoA, which enters common intermediary metabolism ([http://www.ncbi.nlm.nih.gov/pubmed/2604392|Oltmanns et al., 1989]). These pathways may be relevant for the degradation of other fluoroaromatic compounds.

Pathway: 4-Fluorobenzoate (an/aerobic) (enviPath, EAWAG-BBD).